A human disease entry

Genes
- SLC4A11 (solute carrier family 4 member 11)

The disease described above: Congenital hereditary endothelial dystrophy
KEGG disease H00963
Category: Nervous system disease

Congenital hereditary endothelial dystrophy (CHED) is a rare inheritable disorder of the corneal endothelium characterized by bilateral symmetric corneal clouding (edema) with varied severity from mild opacification to milky, ground-glass opacification without other anterior segment abnormalities, usually evident at birth or in the early years of life. Two subtypes of CHED based on differences in the mode of inheritance are known, an autosomal dominant (CHED1) and an autosomal recessive (CHED2) type. Clinically, both forms of the disorder are similar; the distinction between them is made by the age at onset and the presence or absence of associated symptoms. Both CHED1 and CHED2 have been mapped to chromosome 20. The Solute Carrier family 4 (sodium borate cotransporter) member 11 (SLC4A11) has been identified as the candidate gene for CHED2. Mutations in SLC4A11 are described in Harboyan syndrome, which is characterized as CHED2 with hearing loss. Most patients with CHED have severe visual impairment and often require penetrating keratoplasty.

Subgroups
- Harboyan syndrome

Classification
- Human diseases in ICD-11 classification > 09 Diseases of the visual system > Disorders of the eyeball anterior segment > Disorders of the cornea > 9A70  Hereditary corneal dystrophies

Cross-references
- ICD-11: 9A70.0
- MeSH: C536439 C535473
- OMIM: 217700 217400

References
- Ciralsky J and Colby K. Congenital corneal opacities: a review with a focus on genetics. Semin Ophthalmol 22:241-6 (2007) doi:10.1080/08820530701745157
- Paliwal P et al. Congenital hereditary endothelial dystrophy - mutation analysis of SLC4A11 and genotype-phenotype correlation in a North Indian patient cohort. Mol Vis 16:2955-63 (2010)
- Hemadevi B et al. Identification of mutations in the SLC4A11 gene in patients with recessive congenital hereditary endothelial dystrophy. Arch Ophthalmol 126:700-8 (2008) doi:10.1001/archopht.126.5.700
